MNXR150513: chloromuconate cycloisomerase

Reaction: 2 H(+) (MNXM1) + chloride (MNXM735978) + 3-chloro-2-methyl-dienelactone (MNXM741552) = 3,5-Dichloro-2-methylmuconolactone (MNXM6775)
Mass and charge balanced.
Compounds:
- H(+) (MNXM1; mnx:PROTON), H, charge 1, SMILES [H+]
- chloride (MNXM735978; chebi:17996), Cl, charge -1, SMILES [Cl-]
- 3-chloro-2-methyl-dienelactone (MNXM741552; metacycM:CPD-10849), C7H4ClO4, charge -1, SMILES CC1=C(Cl)/C(=C\C(=O)[O-])OC1=O
- 3,5-Dichloro-2-methylmuconolactone (MNXM6775; chebi:81659), C7H6Cl2O4, charge 0, SMILES CC1=C(Cl)C(C(Cl)C(=O)O)OC1=O
EC numbers: 4.5.1; 5.5.1.7 (chloromuconate cycloisomerase)

The same reaction in each source database:
- MetaCyc RXN-10101: 3,5-dichloro-2-methyl-muconolactone => 3-chloro-2-methyl-dienelactone + chloride + H+
- ModelSEED rxn16079 (chloromuconate cycloisomerase; R09217): 3,5-Dichloro-2-methylmuconolactone = H+ + Cl- + 3-Chloro-2-methyldienelactone
